Reaction: NADH (MNXM10) + hexadecanoyl-CoA (MNXM1106160) + H(+) (MNXM1) = hexadecanal (MNXM528) + CoA (MNXM727276) + NAD(+) (MNXM8)
Mass and charge balanced.
Compounds:
- NADH (MNXM10; chebi:57945), C21H27N7O14P2, charge -2, SMILES NC(=O)C1=CN([C@@H]2O[C@H](COP(=O)([O-])OP(=O)([O-])OC[C@H]3O[C@@H](N4C=NC5=C4N=CN=C5N)[C@H](O)[C@@H]3O)[C@@H](O)[C@H]2O)C=CC1
- hexadecanoyl-CoA (MNXM1106160; chebi:57379), C37H62N7O17P3S, charge -4, SMILES CCCCCCCCCCCCCCCC(=O)SCCNC(=O)CCNC(=O)[C@H](O)C(C)(C)COP(=O)([O-])OP(=O)([O-])OC[C@H]1O[C@@H](N2C=NC3=C2N=CN=C3N)[C@H](O)[C@@H]1OP(=O)([O-])[O-]
- H(+) (MNXM1; mnx:PROTON), H, charge 1, SMILES [H+]
- hexadecanal (MNXM528; chebi:17600), C16H32O, charge 0, SMILES CCCCCCCCCCCCCCCC=O
- CoA (MNXM727276; chebi:57287), C21H32N7O16P3S, charge -4, SMILES CC(C)(COP(=O)([O-])OP(=O)([O-])OC[C@H]1O[C@@H](N2C=NC3=C2N=CN=C3N)[C@H](O)[C@@H]1OP(=O)([O-])[O-])[C@@H](O)C(=O)NCCC(=O)NCCS
- NAD(+) (MNXM8; chebi:57540), C21H26N7O14P2, charge -1, SMILES NC(=O)C1=CC=C[N+]([C@@H]2O[C@H](COP(=O)([O-])OP(=O)([O-])OC[C@H]3O[C@@H](N4C=NC5=C4N=CN=C5N)[C@H](O)[C@@H]3O)[C@@H](O)[C@H]2O)=C1

The same reaction in each source database:
- KEGG: Hexadecanal + CoA + NAD+ <=> Palmitoyl-CoA + NADH + H+
- MetaCyc: palmitoyl-CoA + NADH + H+ => hexadecanal + coenzyme A + NAD+
- Rhea: hexadecanal + NAD(+) + CoA = hexadecanoyl-CoA + NADH + H(+)
- ModelSEED: NAD + CoA + Hexadecanal = NADH + H+ + Palmitoyl-CoA

Names: hexadecanal:NAD+ oxidoreductase (CoA-acylating); R01277; fatty acyl-CoA reductase; hexadecanal dehydrogenase (acylating)
EC numbers: 1.2.1.42 (hexadecanal dehydrogenase (acylating))
Source identifiers: KEGG R01277, MetaCyc 1.2.1.42-RXN, Rhea 19705, ModelSEED rxn00944
MetaNetX MNXR106900
